Organism: Homo sapiens

Ligands in cell-cell communication lists:
RA (made or released through ALDH1A1+ALDH1A1): listed by CellChatDB v2; RA signalling; non-protein signaling
RA (made or released through ALDH1A2): listed by CellChatDB v2; RA signalling; non-protein signaling
RA (made or released through ALDH1A3): listed by CellChatDB v2; RA signalling; non-protein signaling
atRetinoicAcid (made or released through ALDH1A1): listed by CellPhoneDB v5; Signaling by Retinoic Acid; ligand-receptor
atRetinoicAcid (made or released through ALDH1A2): listed by CellPhoneDB v5; Signaling by Retinoic Acid; ligand-receptor
atRetinoicAcid (made or released through ALDH1A3): listed by CellPhoneDB v5; Signaling by Retinoic Acid; ligand-receptor

Receptor: RXRA+CRABP2